Automatic matches of the figure's words to Homo sapiens gene names (unchecked): IL18, CRP, APCS, CCL1, CSF1, FGA, THPO, EDN1, VWF

Caption: Pathway analysis of proteins upregulated during time course analysis in lung or bronchoalveolar lavage fluid (BAL) following intra tracheal instillation of 20 μg carbon nanopaticles (CNP). At day 7, when complete resolution of neutrophilic influx has taken place all of these markers were detected at significantly elevated concentration compared to their base line levels following their initial upregulation during the acute response phase (day 1). The predicted molecular network suggest a central role of IL1B (IL: Interleukin) and IL18 in the process. Regulation of vascular endothelial growth factor (VEGF) through the endothelin1 (EDN1) and basic fibroblast growth factor (FGF2) network as the end product in the cascade to restore homeostasis. Elevated levels of several systemic factors suggest their role locally for maintaining/restoring homeostasis. Gene symbols are used as shown in Additional file ; Table S1.
Paper: Pathway focused protein profiling indicates differential function for IL-1B, -18 and VEGF during initiation and resolution of lung inflammation evoked by carbon nanoparticle exposure in mice. Koustav Ganguly, et al. Part Fibre Toxicol. 2009;6:31-31. PMC2809500, F4
Pathway figure: Proteins upregulated during time course analysis in lung or bronchoalveolar lavage fluid (BAL) following intra tracheal instillation of 20 μg carbon nanopaticles (CNP)
